Protoheme biosynthesis in Salmonella paratyphi A (strain ATCC 9150 / SARB42)

Class: Porphyrin-containing compound metabolism

Sub-pathway: protoheme from protoporphyrin-IX
Step 1 of 1: Ferrochelatase, gene hemH (SPA2233), UniProt Q5PFJ1, EC 4.98.1.1
  heme b + 2 H(+) = protoporphyrin IX + Fe(2+) [RHEA:22584]
  Location: Cytoplasm
  Function: Catalyzes the ferrous insertion into protoporphyrin IX.
  Evidence for the pathway: by sequence model
